(-)-Phaseollin
KEGG compound C10514
Also called: Phaseolin

## Properties
  Formula: C20H18O4
  Exact mass: 322.1205
  Mol weight: 322.35

## Classification
  Lipids > PK  Polyketides > PK12 Flavonoids > PK1207 Pterocarpans
  Phytochemical compounds > Flavonoids > Isoflavonoids > Pterocarpans

## Cross-references
  CAS: 13401-40-6
  PubChem: 12697
  LIPIDMAPS: LMPK12070020
  KNApSAcK: C00002559
  NIKKAJI: J21.676C
